# HLA-DMA
Organism: Homo sapiens
Protein name: HLA class II histocompatibility antigen, DM alpha chain

Receptors in cell-cell communication lists:
- CD4 (T-cell surface glycoprotein CD4): listed by CellChatDB (via LIANA), CellChatDB v2, LIANA consensus, NicheNet v1, NicheNet v2, OmniPath ligrecextra; MHC-II signalling; cell-cell contact; KEGG: hsa04514; stimulation
- CD74 (HLA class II histocompatibility antigen gamma chain): listed by NicheNet v2